Compound: Ergostanol
KEGG compound C19651
Also called: (24S)-5alpha-Ergostan-3beta-ol

Properties:
* Formula: C28H50O
* Exact mass: 402.3862
* Mol weight: 402.70

Classification:
* Compounds with biological roles > Steroids > 28-Carbon atoms > Ergostane derivatives

Cross-references:
* PubChem: 135626119
* ChEBI: 172988
* KNApSAcK: C00007276
